Source: MetaCyc pathway diagram

Processes:
1. daidzin + malonyl-CoA => coenzyme A + malonyldaidzin
   catalysed by: isoflavone-7-O-glucoside-6''-O-malonyltransferase
2. malonyldaidzin + H2O => H+ + daidzin + malonate
   catalysed by: isoflavone-7-O-glucoside-6''-O-malonate malonylesterase (needs or is activated by (S)-malate, D-threo-isocitrate, citrate, succinate) (inhibited by Hg2+, p-hydroxymercuribenzoate)
3. H2O + daidzin => D-glucopyranose + daidzein
   catalysed by: isoflavone-7-O-glucoside β-glucosidase (inhibited by Hg2+)
4. UDP-α-D-glucose + daidzein => H+ + daidzin + UDP
   catalysed by: isoflavone-7-O-glucosyltransferase

Pathway name: daidzein conjugates interconversion

Identifier: PWY-2343
